MNXR158799: Steryl-Ester Acylhydrolase

Reaction: H(+) + cholesterol + (5Z,8Z,11Z,14Z,17Z)-eicosapentaenoate = (5Z,8Z,11Z,14Z,17Z-eicosapentaenoyl)-cholesterol + H2O
Mass and charge balanced.
Compounds:
- H(+) (MNXM1; mnx:PROTON), H, charge 1, SMILES [H+]
- cholesterol (MNXM726122; chebi:16113), C27H46O, charge 0, SMILES CC(C)CCC[C@@H](C)[C@H]1CC[C@H]2[C@@H]3CC=C4C[C@@H](O)CC[C@]4(C)[C@H]3CC[C@]12C
- (5Z,8Z,11Z,14Z,17Z)-eicosapentaenoate (MNXM727959; chebi:58562), C20H29O2, charge -1, SMILES CC/C=C\C/C=C\C/C=C\C/C=C\C/C=C\CCCC(=O)[O-]
- (5Z,8Z,11Z,14Z,17Z-eicosapentaenoyl)-cholesterol (MNXM45917; chebi:84969), C47H74O2, charge 0, SMILES CC/C=C\C/C=C\C/C=C\C/C=C\C/C=C\CCCC(=O)O[C@H]1CC[C@@]2(C)C(=CC[C@H]3[C@@H]4CC[C@H]([C@H](C)CCCC(C)C)[C@@]4(C)CC[C@@H]32)C1
- H2O (WATER; mnx:WATER), H2O, charge 0, SMILES [H]O[H]

The same reaction in each source database:
- BiGG HMR_3723 (Steryl-Ester Acylhydrolase): H+ + Chsterol c + Timnodonic acid C20:5, n-3 = H2O H2O + Cholest-5-En-3Beta-Yl (5Z,8Z,11Z,14Z,17Z-Eicosapentaenoate)
- BiGG XOLEST205CEH (Hydrolysis of 1-Timnodnoyl-Cholesterol, Cholesterol-Ester (20:5, Delta 5, 8, 11, 14, 17)): Chsterol c + H+ + Timnodonic acid C20:5, n-3 = H2O H2O + 1-Timnodnoyl-Cholesterol, Cholesterol-Ester (20:5, Delta 5,8,11,14,17)
- VMH HMR_3577: Water + Cholest-5-En-3Beta-Yl (5Z,8Z,11Z,14Z,17Z-Eicosapentaenoate) => h + cholesterol + timnodonic acid C20:5, n-3
- VMH HMR_3723: Water + Cholest-5-En-3Beta-Yl (5Z,8Z,11Z,14Z,17Z-Eicosapentaenoate) => h + cholesterol + timnodonic acid C20:5, n-3
